References for The Transmembrane and Ubiquitin-like domain-containing Protein 1 (Tmub1) Family (TC 8.A.62)

Anderson, J., G. Walker, and J. Pu. (2022). BORC-ARL8-HOPS ensemble is required for lysosomal cholesterol egress through NPC2. Mol. Biol. Cell 33: ar81.
Yang, H., H. Takagi, Y. Konishi, H. Ageta, K. Ikegami, I. Yao, S. Sato, K. Hatanaka, K. Inokuchi, D.H. Seog, and M. Setou. (2008). Transmembrane and ubiquitin-like domain-containing protein 1 (Tmub1/HOPS) facilitates surface expression of GluR2-containing AMPA receptors. PLoS One 3: e2809.